alanine racemization

Organisms with evidence: Escherichia coli str. K-12 substr. MG1655, Pseudomonas putida, Pseudomonas putida KT2440, Enterococcus gallinarum
Source: MetaCyc

Reactions in order:
1. L-alanine <=> D-alanine (EC 5.1.1.10, 5.1.1.1; ALARACECAT-RXN)
   enzyme: alanine racemase [Escherichia coli], encoded by malY (b1622), metC (b3008); cofactors: pyridoxal 5'-phosphate; located in cytosol
   enzyme: alanine racemase [Pseudomonas putida], encoded by dadX (PP_5269); cofactors: pyridoxal 5'-phosphate; located in cytosol
   enzyme: alanine racemase [Escherichia coli], encoded by dadX (b1190); cofactors: pyridoxal 5'-phosphate; inhibited by glycyl-glycine, 2-chloro-L-alanine, glycine, L-cycloserine (competitive), D-cycloserine (competitive); located in cytosol
   enzyme: alanine racemase [Pseudomonas putida], encoded by alr (PP_3722); cofactors: pyridoxal 5'-phosphate; located in periplasm (sensu Gram-negative Bacteria)
   enzyme: alanine racemase, gene not recorded (protein alanine racemase subunit); cofactors: pyridoxal 5'-phosphate; inhibited by phenylhydrazine, hydroxylamine
   enzyme: alanine racemase [Escherichia coli], encoded by alr (b4053); cofactors: pyridoxal 5'-phosphate; inhibited by D-cycloserine; located in cytosol
   enzyme: alanine racemase [Enterococcus gallinarum], encoded by vanT (Q9X3P3)

Genes (5): malY, dadX, alr, metC, vanT

Identifier: PWY-8072
Pathway class: Other Amino Acid Biosynthesis
Linked pathways: L-alanine -> L-alanine Biosynthesis
Expected taxonomic range: Bacteria
